Type: protein
Organism: Homo sapiens

Curated causal relations that act on it:
ULK1 (Serine/threonine-protein kinase ULK1) up-regulates the activity of [this protein] by phosphorylation at Ser490 (ELAPRNSsLRLTDTA), Ser472 (THRRMVVsMPNLQDI).
  Evidence (PMID 25925668; Homo sapiens): ULK-mediated phosphorylation of the guanine nucleotide exchange factor [this protein] at serines 554 and 572 upregulates its GEF activity toward the small GTPase Rab12.

ULK2 (Serine/threonine-protein kinase ULK2) up-regulates the activity of [this protein] by phosphorylation at Ser472 (THRRMVVsMPNLQDI), Ser490 (ELAPRNSsLRLTDTA).
  Evidence (PMID 25925668; Homo sapiens): ULK-mediated phosphorylation of the guanine nucleotide exchange factor [this protein] at serines 554 and 572 upregulates its GEF activity toward the small GTPase Rab12.

Regulated entity: DENND3
Identifier: A2RUS2
Protein name: DENN domain-containing protein 3